Butirosin and neomycin biosynthesis in Rickettsia helvetica
Subsystem of Lesiczka2024 - Genome-scale metabolic model of Rickettsia helvetica (BioModels MODEL2404170002), a genome-scale metabolic model of Rickettsia helvetica. It holds 2 reactions.
The model assigns no subsystems; reactions are grouped by the KEGG pathway of their KEGG reaction, so a group may be only a fragment of its pathway.

1. FMN reductase, EC 1.5.1.-, 1.5.1.38, 1.5.1.39
   FMN C17H19N4O9P + H+ + NADPH → Reduced FMN + NADP+  (cytosol)

2. Hexokinase (D-glucose:ATP), EC 2.7.1.1, 2.7.1.2
   ATP + D-Glucose → ADP + D-Glucose 6-phosphate + H+  (cytosol)